ccna2 (ZFIN:ZDB-GENE-020418-1)
Organism: Danio rerio
Type: Gene Ontology causal activity model

Annotated activities:
- ccna2 acts causally upstream of or within retina development in camera-type eye [PMID 15716491]